Ctdspl (MGI:MGI:1916524)
GO-CAM causal activity model. Organism: Mus musculus.

Annotated activities:
- Ctdspl acts causally upstream of or within negative regulation of G1/S transition of mitotic cell cycle [PMID 22210897]
- Ctdspl acts causally upstream of or within negative regulation of protein phosphorylation (input Rb1) [PMID 22210897]